EC 4.1.1.94, ethylmalonyl-CoA decarboxylase (SABIO-RK enzyme)
Class: Lyases > Carbon-carbon lyases > carboxy-lyases

Reactions measured:
- (S)-Ethylmalonyl-CoA <-> CO2 + Butanoyl-CoA
- (S)-2-Methyl-3-oxopropanoyl-CoA <-> CO2 + Propanoyl-CoA